Anteisopentadecanoyllipoteichoic acid (n=24), linked, D-alanine substituted (cpd15780) in ModelSEED biochemistry

formula C189H349N24O159P24, charge -23, mass 6241.0

Formed in:
- 24 ATP + 24 D-Alanine + Anteisopentadecanoyllipoteichoic acid (n=24), linked, unsubstituted <=> 24 PPi + 24 AMP + 23 H+ + Anteisopentadecanoyllipoteichoic acid (n=24), linked, D-alanine substituted (rxn10323)
Consumed in:
- 0.004866 Palmitoyllipoteichoic acid (n=24), linked, unsubstituted + 0.001122 Myristoyllipoteichoic acid (n=24), linked, unsubstituted + 0.001761 Stearoyllipoteichoic acid (n=24), linked, unsubstituted + 0.003687 Isoheptadecanoyllipoteichoic acid (n=24), linked, unsubstituted + 0.008667 Anteisoheptadecanoyllipoteichoic acid (n=24), linked, unsubstituted + 0.0005365 Isotetradecanoyllipoteichoic acid (n=24), linked, unsubstituted + 0.009356 Isopentadecanoyllipoteichoic acid (n=24), linked, unsubstituted + 0.01585 Anteisopentadecanoyllipoteichoic acid (n=24), linked, unsubstituted + 0.002264 Isohexadecanoyllipoteichoic acid (n=24), linked, unsubstituted + 0.002269 Palmitoyllipoteichoic acid (n=24), linked, glucose substituted + 0.0005201 Myristoyllipoteichoic acid (n=24), linked, glucose substituted + 0.0008257 Stearoyllipoteichoic acid (n=24), linked, glucose substituted + 0.001724 Isoheptadecanoyllipoteichoic acid (n=24), linked, glucose substituted + 0.004053 Anteisoheptadecanoyllipoteichoic acid (n=24), linked, glucose substituted + 0.0002488 Isotetradecanoyllipoteichoic acid (n=24), linked, glucose substituted + 0.00435 Isopentadecanoyllipoteichoic acid (n=24), linked, glucose substituted + 0.00737 Anteisopentadecanoyllipoteichoic acid (n=24), linked, glucose substituted + 0.001056 Isohexadecanoyllipoteichoic acid (n=24), linked, glucose substituted + 0.002032 Palmitoyllipoteichoic acid (n=24), linked, N-acetyl-D-glucosamine + 0.0004655 Myristoyllipoteichoic acid (n=24), linked, N-acetyl-D-glucosamine + 0.0007401 Stearoyllipoteichoic acid (n=24), linked, N-acetyl-D-glucosamine + 0.001545 Isoheptadecanoyllipoteichoic acid (n=24), linked, N-acetyl-D-glucosamine + 0.003631 Anteisoheptadecanoyllipoteichoic acid (n=24), linked, N-acetyl-D-glucosamine + 0.0002227 Isotetradecanoyllipoteichoic acid (n=24), linked, N-acetyl-D-glucosamine + 0.003895 Isopentadecanoyllipoteichoic acid (n=24), linked, N-acetyl-D-glucosamine + 0.006599 Anteisopentadecanoyllipoteichoic acid (n=24), linked, N-acetyl-D-glucosamine + 0.0009457 Isohexadecanoyllipoteichoic acid (n=24), linked, N-acetyl-D-glucosamine + 0.006441 Palmitoyllipoteichoic acid (n=24), linked, D-alanine substituted + 0.00148 Myristoyllipoteichoic acid (n=24), linked, D-alanine substituted + 0.002339 Stearoyllipoteichoic acid (n=24), linked, D-alanine substituted + 0.004889 Isoheptadecanoyllipoteichoic acid (n=24), linked, D-alanine substituted + 0.01149 Anteisoheptadecanoyllipoteichoic acid (n=24), linked, D-alanine substituted + 0.0007078 Isotetradecanoyllipoteichoic acid (n=24), linked, D-alanine substituted + 0.01236 Isopentadecanoyllipoteichoic acid (n=24), linked, D-alanine substituted + 0.02094 Anteisopentadecanoyllipoteichoic acid (n=24), linked, D-alanine substituted + 0.002997 Isohexadecanoyllipoteichoic acid (n=24), linked, D-alanine substituted <=> Lipoteichoic acid content (rxn10200)
- 7.94e-05 Anteisoheptadecanoyllipoteichoic acid (n=24), linked, D-alanine substituted + 8.01e-05 Anteisopentadecanoyllipoteichoic acid (n=24), linked, D-alanine substituted <=> Anteisobranched, D-alanine lipoteichoic acid (rxn12482)